Kinase: CDK1 (cyclin dependent kinase 1)
Species: Bos taurus
Database: PhosphoSitePlus kinase-substrate dataset
Notation: residue and position, then seven residues on each side, with modifiable residues in lower case

Substrates (1):
- SMAD2 (SMAD family member 2): S245 NQSMDTGsPAELsPT (in vivo, human kinase); T220 QSNYIPEtPPPGYIS (in vivo, human kinase); S255 ELsPTTLsPVNHSLD (in vivo, human kinase); S250 TGsPAELsPTTLsPV (in vivo, human kinase)
